Organism: Homo sapiens

Steps in order:

Reaction 1: alpha-tocopherol + NADPH + oxygen + H+ → 13'-hydroxy-alpha-tocopherol + NADP+ + H2O
Reaction: NADPH + O2 + H+ + alpha-tocopherol → NADP+ + H2O + 13'-hydroxy-alpha-tocopherol
Takes place in: cytosol
Catalysed by: Leukotriene-B(4) omega-hydroxylase 1 (CYP4F2) [membrane] (EC 1.14.13.30)
This enzyme catalyzes the ω-hydroxylation of the side chain of alpha-tocopherol. This is the first step in the catabolism of tocopherols and tocotrienols. Its activity using alpha-tocopherol as substrate was demonstrated using cultures of HepG2 cells, human liver microsomal preparations, and insect cell microsomes selectively expressing the recombinant human liver enzyme (PMID 17284776). The use of alpha-tocopherol, or racemic α-tocopherol as substrate showed Michaelis-Menten kinetics. However, other tocopherols and tocol showed both Michaelis Menten and Hill kinetics. Tocotrienols showed only Hill kinetics, indicating positive cooperativity. Substrate structural features influencing the kinetics included the position of methyl groups on the chromanol ring and the presence of double bonds in the side chain (PMID 17284776). Although other tocopherols, such as gama-tocopherol, showed lower Km values than alpha-tocopherol, the higher activity of alpha-tocopherol in vivo is due to its superior retention in the body. Differential rates of catabolism of tocopherols and tocotrienols, as well as selective retention of alpha-tocopherol via the hepatic α-tocopherol transfer protein appear to be responsible (in (PMID 17284776)). The Km for alpha-tocopherol shown here is for the recombinant human enzyme selectively expressed in insect cell microsomes (PMID 17284776).
PMID: 17284776
Leads to: step 2

Reaction 2: 13'-hydroxy-alpha-tocopherol → 5'-alpha-carboxylmethylbutylhydroxychroman
Reaction: 13'-hydroxy-alpha-tocopherol → 5'-alpha-carboxylmethylbutylhydroxychroman
Takes place in: cytosol
Leads to: step 3

Reaction 3: 5'-alpha-carboxylmethylbutylhydroxychroman → alpha-carboxyethylhydroxychroman
Reaction: 5'-alpha-carboxylmethylbutylhydroxychroman → alpha-carboxyethylhydroxychroman
Takes place in: cytosol
Where:
  alpha-carboxyethylhydroxychroman = Alpha-CEHC

Genes (1): CYP4F2

Pathway: alpha-tocopherol degradation
HumanCyc (Pathway Commons 12) PWY-6377

General Background The tocopherols (alpha-tocopherol, beta-tocopherol, gama-tocopherol and delta-tocopherol) and their corresponding tocotrienols are synthesized by plants and have vitamin E antixoidant activity (see MetaCyc pathway pwy-1422). They differ in the number and location of methyl groups on the chromanol ring. The naturally occurring form of alpha-tocopherol is (2R,4'R,8'R)-α-tocopherol (synonym (R,R,R)-α-tocopherol). Synthetic α-tocopherols are a racemic mixture of eight different R and S stereoisomers. Only the 2R forms are recognized as meeting human requirements. Reviewed in (PMID 17628169). The in vivo function of vitamin E is to scavenge peroxyl radicals via its phenolic (chromanol) hydroxyl group, thus protecting lipids against free radical-catalyzed peroxidation. The tocopheryl radical formed can then be reduced by reductants such as L-ascorbate (see pathway pwy-6370). Other major products of alpha-tocopherol oxidation include α-tocopherylquinone and epoxy-α-tocopherols. The metabolites α-tocopheronic acid and its lactone, known as the Simon metabolites, are generally believed to be artefacts. In addition to these oxidation products, the other major class of tocopherol metabolites is the carboxyethyl-hydroxychromans (this pathway). These metabolites are produced in significant amounts in response to excess vitamin E ingestion. Reviewed in (PMID 17628169, 17306359) and (PMID 17561088). Vitamin E is fat-soluble and its utilization requires intestinal fat absorption mechanisms. It is secreted from the intestine into the lymphatic system in chylomicrons which subsequently enter the plasma. Lipolysis of these chylomicrons can result in delivery of vitamin E to tissues, transfer to high-density lipoproteins (and subsequently to other lipoproteins via the phospholipid exchange protein), or retention in chylomicron remnants. These remnants are taken up by the liver. Natural (R,R,R)-α-tocopherol and synthetic 2R-α-tocopherols are then preferentially secreted from the liver into plasma as a result of the specificity of the α-tocopherol transfer protein. This protein, along with the metabolism of excess vitamin E in the liver and excretion into urine and bile, mediate the supply of alpha-tocopherol in plasma and tissues. Reviewed in (PMID 17628169) and (PMID 17439363). About This Pathway In the pathway shown here, the triple arrows represent a series of proposed reactions of alpha-tocopherol and gama-tocopherol metabolism. The compounds shown here, alpha-tocopherol, cpd-11960, 5'-alpha-carboxylmethylbutylhydroxychroman and cpd-11962, have been identified in vivo, although most of the proposed intermediates have only been identified in vitro using cultured cell lines, with results varying as to cell line studied (PMID 11997390, 15671218, 19819327), in (PMID 15753130) and reviewed in (PMID 17628169, 17306359). The proposed reactions include: dehydrogenation of cpd-11960 to a carboxylate (13'-carboxy-α-tocopherol) by an unidentified microsomal enzyme(s) probably via an aldehyde intermediate (in (PMID 19819327) and in (PMID 15753130)); conversion of the carboxylate to an acyl-CoA ester; four cycles of β-oxidation resulting in side chain shortening, producing 5'-alpha-carboxylmethylbutylhydroxychroman (PMID 19819327); and an additional cycle of 5'-alpha-carboxylmethylbutylhydroxychroman β-oxidation, producing cpd-11962 (see pathway fatty acid beta-oxidation I). More recently, in vivo studies of intracellular compartmentalization in this pathway suggest that the initial β-oxidation steps in alpha-tocopherol degradation are localized in peroxisomes, while the final steps are localized in mitochondria (PMID 19819327). In the pathway shown here, evidence suggests that the ω hydroxylation of alpha-tocopherol is likely catalyzed by the products of genes CYP3A4 (PMID 11061988) or g-11650 (PMID 17284776). This alcohol must then be dehydrogenated to a carboxylate, probably via an aldehyde intermediate, by enzymes found in the cytoplasm and endoplasmic reticulum. Based on analogy with the intracellular trafficking and degradation of a 2-methyl-branched fatty acids such as pristanate, the carboxylate would then be activated to an acyl-CoA ester and undergo β-oxidation. The two initial cycles of β-oxidation would occur in peroxisomes, which contain enzymes highly active toward medium and long chain branched chain acyl-CoA substrates. The final three cycles of β-oxidation would occur in mitochondria. However, exclusively mitochondrial β-oxidation was not ruled out (PMID 19819327). Reviewed in (PMID 17628169) and (PMID 17439363). Most of the cpd-11962 metabolites produced undergo conjugation before excretion in urine or bile, by unknown excretion mechanisms. Conjugation occurs via sulfation by as yet unidentified sulfotransferases, or by glucuronidation by as yet unidentified UDP-glucuronosyltransferases (not shown). In addition, alpha-tocopherol and gama-tocopherol can be directly excreted into bile. The metabolite cpd-11962 itself has been shown to promote natriuresis (urinary sodium excretion) and has anti-proliferative and anti-inflammatory activities. Reviewed in (PMID 17628169) and (PMID 17306359).
PMID: 19819327, 17628169